# ITGAV-ITGB3-COL4A3 complex

Organism: Homo sapiens
Source: CORUM
Purification: affinity chromatography technology
Reference: PMID 12682293

Tumstatin binding to alpha(v)beta3 integrin leads to the inhibition of Cap-dependent translation (protein synthesis) mediated by focal adhesion kinase/phosphatidylinositol 3-kinase/Akt/mTOR/4E-BP1 pathway.

Subunits (3):
- ITGB3 (integrin subunit beta 3): Integrin beta-3
- ITGAV (integrin subunit alpha V): Integrin alpha-V
- COL4A3 (collagen type IV alpha 3 chain): Collagen alpha-3(IV) chain

Synonyms: integrin complex
Functions: regulation of translation
